Ub:RING_E3
Type: complex
Organism: Homo sapiens
Identifier: SIGNOR-C519
Members: RING E3 ligase, Ubiquitin

Curated causal relations that act on it:
1. RING E3 ligase (protein family: TMEM129, MEX3A, TRIM43B, RNF222, TRIM49B, TRIM64, TRIM64B, TRIM75, TRIM64C, RFPL4A, MARCHF11, NEURL1B, RNF212B, TRIM49D1, RNF223, RFPL4AL1, TRIM77, RNF225, RNF103, TRAF5, PEX12, TRIM38, KMT2D, MDM4, TRIM24, MID1, RNF113A, O34567, PJA2, SIAH2, PRKN, MGRN1, MARCHF6, PEX10, TRIM13, RNF40, TRIM3, MYCBP2, RFPL1, RFPL2, RFPL3, NEURL1, RNF8, LTN1, UBOX5, TRIM37, UBE4B, ZFPL1, ARIH2, CNOT4, TRIM49, TRIM49C, RNF224, TRIM27, RAG1, TRIM21, CBL, PEX2, PML, BMI1, PCGF2, TRIM23, BRCA1, VPS41, RNF144A, MNAT1, TTC3, RBX1, RNF4, XIAP, MDM2, MECOM, RING1, TRIM26, TRAF2, NFX1, TRIM32, MKRN3, TRAF3, RLF, CBLB, MAP3K1, MKRN4P, BIRC3, BIRC2, RAPSN, UBE4A, TRIM25, HLTF, SHPRH, LONRF1, LONRF2, RNF151, TRIM71, ZXDC, PCGF3, RNF212, TRIM60, LONRF3, TRIM61, RNFT1, MARCHF8, DCST1, RNF187, RC3H1, MEX3C, RNF220, RNF20, OBI1, RNF123, RNF213, RNF43, TRIM68, PLAG1, TRIM40, RFWD3, TRIM65, WDR59, TRAF7, LRSAM1, NHLRC1, Q6ZMK1, PDZRN4, TRIM72, RNF19B, MEX3B, RNF111, NFXL1, RNF207, RNF165, TRIM67, RFPL4B, CBLL1, RNF44, MAEA, RNF144B, TRIM46, BRAP, IRF2BP2, RBBP6, SH3RF1, PCGF5, RNF180, SYVN1, MARCHF3, ZNF598, TRIM74, TRIM73, DTX2, TRIM69, MEX3D, RNF130, TRIM50, DTX1, DZIP3, MARCHF9, MIB1, IRF2BP1, RNF135, SIAH1, SIAH3, TRIM59, CUL9, TRIM48, TRIM42, IHO1, TRIM22, RNF168, RNF113B, VPS8, LNX2, RNF175, RNF10, RNF182, RNF148, CBLL2, RNF152, DTX3, TRIML1, WDSUB1, MARCHF10, ZNF511, RNF149, RNF169, RNF214, ZNRF1, ZSWIM2, KMT2C, TRIM58, PJA1, ZNRF2, COP1, LNX1, RNF217, MARCHF1, DTX3L, RNF128, SH3RF2, SH3RF3, RNF139, NSMCE1, TRIM41, RNF138, RNF141, RNF133, ZNRF4, MYLIP, RFFL, RNF34, TRIM63, MUL1, RNF166, TRIM52, MIB2, RNF25, TRIM43, BIRC7, RNF183, RSPRY1, NEURL3, RNF31, CHFR, RNF125, RNFT2, TRIM11, RMND5B, RNF185, RNF170, ZNF521, TRIM47, RNF145, BIRC8, RCHY1, UHRF2, RNF157, UHRF1, RNF2, SCAF11, CGRRF1, BARD1, RNF5, TRIM56, TRIM51, PCGF1, TRAF4, RNF126, TRIM62, TRAIP, PHF7, RNF17, RNF26, PCGF6, TRIM34, RBCK1, ZNF341, TRIM54, TRIM55, TRIM8, TRIM31, TRIM15, TRIM9, TRIM7, TRIM6, TRIM5, TRIM4, TRIM2, UNK, MKRN2, RNF32, RNF38, RNF208, IRF2BPL, VPS11, RNF39, RNF41, RNF167, RMND5A, TRIM45, RNF121, MARCHF7, UNKL, RNF122, RC3H2, Q9HC17, TRIM39, CCNB1IP1, TRIM36, TOPORS, RAD18, RNF146, RLIM, FANCL, RNF216, MARCHF5, RNF186, ANAPC11, BFAR, KCMF1, MARCHF2, RNF181, PHRF1, VPS18, MARCHF4, ANKIB1, RNF7, RNF14, TRIM10, MKRN1, MID2, AMFR, RNF150, ZNRF3, CBLC, RNF112, PLAGL1, TRIM33, TRIM35, PDZRN3, RNF24, RNF6, DTX4, ZBTB12, RNF11, TRAF6, RNF115, ARIH1, RNF114, TRIM17, RNF215) is a component of Ub:RING_E3 (complex).
  Evidence (PMID 34199813; Homo sapiens): The ubiquitination process is mediated sequentially by three classes of enzymes consisting of a Ub-activating enzyme E1, a Ub-conjugating enzyme E2, and a Ub ligase E3. Ub is first activated by E1 in an adenosine 5′-triphosphate (ATP)-dependent manner to form a thioester-linked E1‒Ub conjugate. The activated Ub is then delivered to an E2 enzyme via a transthiolation reaction. Finally, an E3 enzyme, which can bind both a substrate and an E2‒Ub conjugate, mediates the covalent linkage of Ub to the target protein as a tag.
2. Ubiquitin (protein family: UBB, UBC, RPS27A, UBA52) is a component of Ub:RING_E3 (complex).
  Evidence (PMID 34199813; Homo sapiens): The ubiquitination process is mediated sequentially by three classes of enzymes consisting of a Ub-activating enzyme E1, a Ub-conjugating enzyme E2, and a Ub ligase E3. Ub is first activated by E1 in an adenosine 5′-triphosphate (ATP)-dependent manner to form a thioester-linked E1‒Ub conjugate. The activated Ub is then delivered to an E2 enzyme via a transthiolation reaction. Finally, an E3 enzyme, which can bind both a substrate and an E2‒Ub conjugate, mediates the covalent linkage of Ub to the target protein as a tag.